Reactions and enzymes of one metabolic pathway
- carbazole 1,9a-dioxygenase (EC 1.14.12.22): 9H-carbazole + NADPH + H+ + O2 = 2'-aminobiphenyl-2,3-diol + NADP+
   note: natural substrates
   ids: MetaCyc RXN-11511; BRENDA BR49375
- carbazole 1,9a-dioxygenase (EC 1.14.12.22): 9H-carbazole + NADH + H+ + O2 = 2'-aminobiphenyl-2,3-diol + NAD+
   note: NADPH (see R09512); natural substrates
   ids: KEGG R05414; MetaCyc RXN-11511_WOP; BRENDA BR49375_WOP
- 2-hydroxymuconate tautomerase (EC 5.3.2.6) [Bacillus subtilis subsp. subtilis str. 168 ywhB]; no enzyme assigned; spontaneous reaction (EC 0.0.0.0): 2-hydroxy-2,4-pentadienoate = 2-oxo-4-pentenoate
   note: natural substrates
   ids: MetaCyc RXN-19492; SABIO-RK 13517,14758; BRENDA BR53437,BS422404
-  (EC 5.3.2.M1): 2-oxopent-4-enoate = (2Z)-2-hydroxypenta-2,4-dienoate
   note: This is a keto-enol tautomerization.; natural substrates
   ids: MetaCyc RXN-7282
-  (EC 1.13.11); biphenyl-2,3-diol 1,2-dioxygenase (EC 1.13.11.39): 2'-aminobiphenyl-2,3-diol + O2 = (2E,4E)-6-(2-aminophenyl)-2-hydroxy-6-oxohexa-2,4-dienoate + H+
   note: 2'-aminobiphenyl-2,3-diol 1,2-dioxygenase; natural substrates
   ids: KEGG R05415; MetaCyc RXN-11542; BRENDA BS422327
- 2-hydroxy-6-oxo-6-(2-aminophenyl)hexa-2,4-dienoate hydrolase (EC 3.7.1.13): (2E,4E)-6-(2-aminophenyl)-2-hydroxy-6-oxohexa-2,4-dienoate + H2O = anthranilate + (2E)-2-hydroxypenta-2,4-dienoate
   note: natural substrates
   ids: KEGG R05365; MetaCyc RXN-11543; BRENDA BR49394
Gene names in square brackets are Swiss-Prot proteins with that EC number.

Pathway: carbazole degradation (MetaCyc pathway; reactions matched in BKMS-react)